Relations of Homo sapiens ZNF630 in Comparative Toxicogenomics Database, through Pathway Commons
Pathway Commons computed the links between genes from records about chemicals. Many just mean that two genes share a chemical or a treatment in the cited papers.

ZNF630 is affected by 2,3,7,8-tetrachlorodibenzodioxine [PMID 22574217]; CGP 52608 [PMID 28238834]; FR900359 [PMID 37730182]; N(alpha)-methyl-L-tryptophan [PMID 31054353]; benzo[a]pyrene [PMID 27901495]; silicon dioxide [PMID 25895662]; sodium arsenite [PMID 29301061, 34032870]; tanespimycin [PMID 31370342]; valproic acid [PMID 23179753, 27188386].
ZNF630 is in a complex with RORA.